# Cytochrome bc1-complex, mitochondrial

Organism: Bos taurus
Source: CORUM
Cell line: heart muscle
Purification: mass spectrometry studies of complexes; coimmunoprecipitation
Reference: PMID 16120479

The mitochondrial targeting presequence of the Rieske iron-sulfur protein is processed in a single step after insertion into the cytochrome bc1 complex in mammals and retained as a subunit in the complex (PMID: 8386158).

Subunits (10):
- CYTB (cytochrome b): Cytochrome b
- UQCRC1 (ubiquinol-cytochrome c reductase core protein 1): Cytochrome b-c1 complex subunit 1, mitochondrial
- UQCRFS1 (ubiquinol-cytochrome c reductase, Rieske iron-sulfur polypeptide 1): Cytochrome b-c1 complex subunit Rieske, mitochondrial
- UQCR11 (ubiquinol-cytochrome c reductase, complex III subunit XI): Cytochrome b-c1 complex subunit 10
- UQCRC2 (ubiquinol-cytochrome c reductase core protein 2): Cytochrome b-c1 complex subunit 2, mitochondrial
- UQCRQ (ubiquinol-cytochrome c reductase complex III subunit VII): Cytochrome b-c1 complex subunit 8
- UQCRB (ubiquinol-cytochrome c reductase binding protein): Cytochrome b-c1 complex subunit 7
- UQCRH (ubiquinol-cytochrome c reductase hinge protein): Cytochrome b-c1 complex subunit 6, mitochondrial
- UQCR10 (ubiquinol-cytochrome c reductase, complex III subunit X): Cytochrome b-c1 complex subunit 9
- CYC1 (cytochrome c1): Cytochrome c1, heme protein, mitochondrial

Synonyms: Cytochrome bc1-complex (EC 1.10.2.2), mitochondrial; Complex III; Cytochrome reductase; Ubiquinol:cytochrome c oxidoreductase
Functions: tricarboxylic acid cycle; generation of precursor metabolites and energy; aerobic respiration; hydrogen transport; respiratory electron transport chain; mitochondrial inner membrane
